Utngn1 PMID:23027973
GO-CAM causal activity model. Organism: Mus musculus.

Activities in causal order:
1. activity of MGI:5472178 [mutant phenotype: PMID 23027973]
   is causally upstream of or within, positive effect (+) step 2 (gene expression) [mutant phenotype: PMID 23027973]
2. gene expression
   input: Neurog1 [PMID 23027973]
3. activity of Rnf2 [mutant phenotype: PMID 23027973]
   is causally upstream of or within, negative effect (-) step 4 (gene expression) [mutant phenotype: PMID 23027973]
4. gene expression
   input: MGI:5472178 [PMID 23027973]

Gene products: MGI:5472178, Neurog1, Rnf2